The proposed pathway of regulatory controls (see list of abbreviations)
What roles do regulatory T cells play in the control of the adaptive immune response?. Melvin Cohn. Int Immunol. 2008 Sep;20(9):1107-1118. PMC2733841, F1
